2-deoxy-D-ribose 1-phosphate degradation in Shigella flexneri

Class: Carbohydrate degradation

Sub-pathway: D-glyceraldehyde 3-phosphate and acetaldehyde from 2-deoxy-alpha-D-ribose 1-phosphate
Step 1 of 2: Phosphopentomutase, gene deoB (SF4415), UniProt P0A6K9, EC 5.4.2.7
  2-deoxy-alpha-D-ribose 1-phosphate = 2-deoxy-D-ribose 5-phosphate [RHEA:27658]
  alpha-D-ribose 1-phosphate = D-ribose 5-phosphate [RHEA:18793]
  Cofactors: Mn(2+)
  Location: Cytoplasm
  Evidence for the pathway: by sequence model
Step 2 of 2: Deoxyribose-phosphate aldolase, gene deoC (SF4413), UniProt Q83P02, EC 4.1.2.4
  2-deoxy-D-ribose 5-phosphate = D-glyceraldehyde 3-phosphate + acetaldehyde [RHEA:12821]
  Location: Cytoplasm
  Evidence for the pathway: by sequence model
